Curated chemical-gene interactions, Comparative Toxicogenomics Database
Organism: Homo sapiens

Interactions in context:
- the compound inhibits the reaction [SLC22A2 protein results in increased uptake of 4-(4-dimethylaminostyryl)-1-methylpyridinium] (PMID 21599003)

Compound: Guanabenz (MeSH D006143)
